A KEGG ortholog group

[Pathways]
  MAPK signaling pathway (map04010)

[Functional classification]
  KEGG Orthology (KO) > Brite Hierarchies > Protein families: genetic information processing > Membrane trafficking
  Membrane trafficking > Endocytosis > Clathrin-mediated endocytosis > LDLR adaptor proteins

This ortholog is mitogen-activated protein kinase 8 interacting protein 1.
KEGG ortholog K04434
Symbol: MAPK8IP1, JIP1

[Genes in model organisms]
  Homo sapiens (human): MAPK8IP1
  Mus musculus (house mouse): Mapk8ip1
  Rattus norvegicus (rat): Mapk8ip1
  Danio rerio (zebrafish): mapk8ip1b, mapk8ip1a

[References]
  Dickens M et al. A cytoplasmic inhibitor of the JNK signal transduction pathway. Science 277:693-6 (1997) PMID:9235893
